Class: enzyme

Ligands:
- Cdk4 inhibitor III (inhibitor, inhibition; pIC50 6.3; human; PMID 25137013)
- nahuoic acid A (inhibitor, inhibition; pKi 5.7; human; PMID 23272941)

Target: lysine methyltransferase 5A
Family: Histone methyltransferases (HMTs)
Genes: human KMT5A; mouse Kmt5a; rat Kmt5a